Kinetic measurements of one enzymatic reaction
Uromyces fabae: D-arabinitol dehydrogenase (NADP+) (EC 1.1.1.287), ARD1 (Q4R0J7). Source: Characterization of a Novel NADP+- Dependent D-Arabitol Dehydrogenase from the Plant Pathogen Uromyces fabae (PMID 15796718).
  forward direction; recombinant; pH 6; concentration(NADPH) 1.25e-05 to 0.0007 M, concentration(D-Ribulose) 0.001 to 1 M, Vmax 7.35e-08 mol s^-1 g^-1, Vmax 8.583e-08 mol s^-1 g^-1, Km(D-Ribulose) 0.0539 M, Km(NADPH) 0.0002 M

Reaction: H+ + NADPH + D-Ribulose <-> NADP+ + D-Arabitol (SABIO-RK)
Pathways: Metabolic pathways; Pentose and Glucuronate interconversions
KEGG Reaction: R07144
MetaNetX Reaction: MNXR149758
Rhea Reaction: 11870
MetaCyc Reaction: RXN-7972